Reaction: NADP+ + 1,2-Dihydrovomilenine <-> H+ + NADPH + Vomilenine (SABIO-RK)
Pathways: Biosynthesis of secondary metabolites; Indole alkaloid biosynthesis
KEGG Reaction: R05878